Organism: Pseudomonas aeruginosa PAO1
Location: Cytoplasmic
Specific function: N-acetyltransferase activity

Gene Ontology:
Function: N-acetyltransferase activity

Protein: hypothetical protein (PA2544)